Pathway: tRNA-queuosine biosynthesis
Organism: Thermus thermophilus (strain ATCC 27634 / DSM 579 / HB8)

Class: tRNA modification

Member: S-adenosylmethionine:tRNA ribosyltransferase-isomerase, gene queA (TTHA1058), UniProt Q5SMH0, EC 2.4.99.17
  7-aminomethyl-7-carbaguanosine(34) in tRNA + S-adenosyl-L-methionine = epoxyqueuosine(34) in tRNA + adenine + L-methionine + 2 H(+) [RHEA:32155]
  Location: Cytoplasm
  Function: Transfers and isomerizes the ribose moiety from AdoMet to the 7-aminomethyl group of 7-deazaguanine (preQ1-tRNA) to give epoxyqueuosine (oQ-tRNA).
  Evidence for the pathway: by sequence model
Member: Queuine tRNA-ribosyltransferase, gene tgt (TTHA0306), UniProt Q5SLI7, EC 2.4.2.29
  7-aminomethyl-7-carbaguanine + guanosine(34) in tRNA = 7-aminomethyl-7-carbaguanosine(34) in tRNA + guanine [RHEA:24104]
  Cofactors: Zn(2+)
  Function: Catalyzes the base-exchange of a guanine (G) residue with the queuine precursor 7-aminomethyl-7-deazaguanine (PreQ1) at position 34 (anticodon wobble position) in tRNAs with GU(N) anticodons (tRNA-Asp, -Asn, -His and -Tyr). Catalysis occurs through a double-displacement mechanism. The nucleophile active site attacks the C1' of nucleotide 34 to detach the guanine base from the RNA, forming a covalent enzyme-RNA intermediate. The proton acceptor active site deprotonates the incoming PreQ1, allowing a nucleophilic attack on the C1' of the ribose to form the product. After dissociation, two additional enzymatic reactions on the tRNA convert PreQ1 to queuine (Q), resulting in the hypermodified nucleoside queuosine (7-(((4,5-cis-dihydroxy-2-cyclopenten-1-yl)amino)methyl)-7-deazaguanosine).
  Evidence for the pathway: by sequence model
